Kinase or kinase group: CCDPK
Species: Saccharomyces cerevisiae
Database: Phospho.ELM

Substrates and sites (1):
- SNF1 (AMP-activated serine/threonine-protein kinase catalytic subunit SNF1): T210 NIMTDGNFLKTSCGSPNYAAP; PMID 7905477
